Pathway figure: Simultaneous Inference of Cancer Pathways and Tumor Progression from Cross-Sectional Mutation Data
Paper: Simultaneous Inference of Cancer Pathways and Tumor Progression from Cross-Sectional Mutation Data. Benjamin J. Raphael, et al. J Comput Biol. 2015 Jun 1;22(6):510-527. PMC4449706, F5
Text mining of the figure suggests these Homo sapiens genes: BRAF, IDH1, CDKN2C, EGFR, FBXW7, APC, NF1, PDGFRA, PIK3C2G, ACVR2A, CDK4, ATM, FGFR3, CDKN2A, RB1, PIK3CA, TP53, TCF7L2, CDK6, PIK3CB, PIK3CG, PIK3R1, KRAS, PIK3R2, PTEN, MDM2, PIK3C2A, SOX9, SMAD2, MDM4, SMAD4, FGFR2, PIK3C2B, ATRX, FGFR1

Caption: PLPM models from TCGA cancer datasets. (a) PLPM for TCGA colorectal data (Cancer Genome Atlas Network, 2012) using the 14 genes recurrently mutated by MutSisCV (Lawrence et al., ). Dashed boxes identify genes in the same pathway, with different colors for different pathways. (b) PLPM for TCGA colorectal data using 43 genes and the extension of our method that does not include all the genes in the model. Dashed boxes identify genes in the same pathway, with different colors for different pathways. (c) PLPM for TCGA glioblastoma multiforme data (Brennan et al., ). Dashed boxes identify genes that are in a set with at least another gene in the same pathway (as annotated in Brennan et al., ), with different colors for different pathways. For each PLPM, the p-value from the permutation test is reported, and the fraction of times genes appear in the same stage out of 100 bootstrap dataset is shown.
